MNXR198461: Mn(2+)-dependent ADP-ribose/CDP-alcohol diphosphatase

Reaction: cyclic ADP-ribose (MNXM1372146) + H2O (WATER) = 3 H(+) (MNXM1) + 1-(5-phospho-beta-D-ribosyl)-5'-AMP (MNXM729422)
Mass and charge balanced.
EC numbers: 3.6.1.53 (Mn(2+)-dependent ADP-ribose/CDP-alcohol diphosphatase)

The same reaction in each source database:
- MetaCyc RXN-19504: cyclic ADP-ribose + H2O => 1-(5-phospho-beta-D-ribosyl)-AMP + 3 H+
